Data on one enzyme class from the literature (BRENDA) (part 4 of 4)
Reaction: 1-(beta-D-ribofuranosyl)-1,4-dihydronicotinamide + a quinone = 1-(beta-D-ribofuranosyl)nicotinamide + a quinol
Natural substrates and products in Oryctolagus cuniculus: quinone reductase 2 is a target of resveratrol in vascular smooth muscle cells. Resveratrol reduces quinone reductase protein levels and suppresses quinone reductase 2 mRNA expression in cultured vascular smooth muscle cell. The inhibition of vascular smooth muscle cell proliferation by resveratrol is effected via the negative regulation of quinone reductase 2. Quinone reductase 2 may be the main target for resveratrol and may be used to mediate the potential therapeutic role of resveratrol in atherosclerosis and restenosis after injury [Cai 2008]
Source tissue in Oryctolagus cuniculus: vascular smooth muscle cell (suppression of vascular smooth muscle cell proliferation mediated by resveratrol correlates with vascular smooth muscle cell downregulation) [Cai 2008]

Enzyme: EC 1.10.5.1: ribosyldihydronicotinamide dehydrogenase (quinone).
Protein in Oryctolagus cuniculus: studied in [Cai 2008]
Names used in Oryctolagus cuniculus: NQO2 [Cai 2008]; quinone reductase 2 [Cai 2008]

References:
[Cai 2008] Cai, J.B.; Zhang, Z.H.; Xu, D.J.; Qian, Z.Y.; Wang, Z.R.; Huang, Y.Z.; Zou, J.G.; Cao, K.J. Negative regulation of quinone reductase 2 by resveratrol in cultured vascular smooth muscle cells (2008), Clin. Exp. Pharmacol. Physiol., 35, 1419-1425.